# NrdR regulon

Organism: Brevibacterium linens BL2
Source: RegPrecise 3
Regulator type: Transcription factor
Regulation mode: repressor
Size: 4 genes in 1 operons
Method: comparative genomics reconstruction; positions are relative to the first gene's start codon

Regulated operons:
- nrdH-nrdI-nrdE-nrdF. Sites: ACACTGGATATAGGGG at -151 (score 4.4); ACACAACATCTAGTGG at -120 (score 5.3). Genes: nrdH (BlinB01000654): Glutaredoxin-like protein NrdH, required for reduction of Ribonucleotide reductase class Ib; nrdI (BlinB01000655): Ribonucleotide reduction protein NrdI; nrdE (BlinB01000656): Ribonucleotide reductase of class Ib (aerobic), alpha subunit (EC 1.17.4.1); nrdF (BlinB01000657): Ribonucleotide reductase of class Ib (aerobic), beta subunit (EC 1.17.4.1).

Biological process: Deoxyribonucleotide biosynthesis
Effector: Deoxyribonucleotides
Regulator family: NrdR
Regulator locus tag: BlinB01002775
Regulog: NrdR - Micrococcineae
